Reaction: 3-hydroxy-(9Z)-octadecenoyl-CoA (MNXM1091819) + NAD(+) (MNXM8) = 3-oxo-(9Z)-octadecenoyl-CoA (MNXM1091900) + NADH (MNXM10)
Not balanced or not checked.
Compounds:
- 3-hydroxy-(9Z)-octadecenoyl-CoA (MNXM1091819; biggM:3hod9coa)
- NAD(+) (MNXM8; chebi:57540), C21H26N7O14P2, charge -1, SMILES NC(=O)C1=CC=C[N+]([C@@H]2O[C@H](COP(=O)([O-])OP(=O)([O-])OC[C@H]3O[C@@H](N4C=NC5=C4N=CN=C5N)[C@H](O)[C@@H]3O)[C@@H](O)[C@H]2O)=C1
- 3-oxo-(9Z)-octadecenoyl-CoA (MNXM1091900; biggM:3ood9coa)
- NADH (MNXM10; chebi:57945), C21H27N7O14P2, charge -2, SMILES NC(=O)C1=CN([C@@H]2O[C@H](COP(=O)([O-])OP(=O)([O-])OC[C@H]3O[C@@H](N4C=NC5=C4N=CN=C5N)[C@H](O)[C@@H]3O)[C@@H](O)[C@H]2O)C=CC1

The same reaction in each source database:
- BiGG: H+ + Nicotinamide adenine dinucleotide - reduced + 3-oxo-(9Z)-octadecenoyl-CoA = Nicotinamide adenine dinucleotide + 3-hydroxy-(9Z)-octadecenoyl-CoA

Names: 3-hydroxacyl-CoA dehydrogenase (18:1 3-hydroxy-(9Z))

Source identifiers: BiGG HADH181_3H9Z_m
MetaNetX MNXR158051
